Pathway figure: Research progress on regulatory mechanisms of mucosal barriers and their applications in allergic diseases
Paper: Research progress on regulatory mechanisms of mucosal barriers and their applications in allergic diseases. Yipeng Zhang, et al. Front Immunol. 2026 Jan 27;17(NA). PMC12886358, F6
Text mining of the figure suggests these Homo sapiens genes: CDH1, MUC13, MUC2, MTOR, RHOA

Caption: Schematic diagram of the integrative interaction network of five core signaling pathways of the mucosal barrier with Notch/Hes–Hey, Hippo, and AMPK–mTOR
